Gentiodelphin biosynthesis

Organism: Oryza sativa
Source: Plant Reactome R-OSA-1119550; GO: anthocyanin-containing compound biosynthetic process (GO:0009718)

gentiodelphin biosynthesis: Gentiodelphin (delphinidin 3-O-glucosyl-5-O-caffeoylglucoside-3'-O-caffeoylglucoside) is found in the genus Gentiana and is responsible for it's deep blue flower color
Developed by Gramene.org

Parent pathway: Secondary metabolism

Steps in order:

1. delphinidin-3-O-beta-D-glucoside+UDP-D-glucose->delphinidin-3,5-diglucoside+UDP
Inputs: delphinidin-3-O-beta-D-glucoside + UDP-Glc
Outputs: delphinidin-3,5-diglucoside + UDP
Location: cytosol
Enzyme or catalyst: Anthocyanin 5-O-glucosyltransferase, hexosyltransferase activity (EC 2.4.1)
Delphinidin-3-O-beta-D-glucoside is converted into delphinidin-3,5-diglucoside by enzymatic activity of anthocyanin 5-O-glucosyltransferase.
Where:
  UDP-Glc = UDP-alpha-D-glucose(2-)
  Anthocyanin 5-O-glucosyltransferase = any of indole-3-acetate beta-glucosyltransferase/ anthocyanin 5-O-glucosyltransferase (LOC_Os06g39330) (Os06g0593800), indole-3-acetate beta-glucosyltransferase (LOC_Os06g39270) (Os06g0593200), indole-3-acetate beta-glucosyltransferase ( LOC_Os02g10880), indole-3-acetate beta-glucosyltransferase (LOC_Os01g08440) (LOC4323880)
Leads to: step 4, step 2

2. delphinidin-3,5-diglucoside+UDP-D-glucose->delphinidin 3,5,3'-triglucoside+UDP
Inputs: delphinidin-3,5-diglucoside + UDP-Glc
Outputs: delphinidin 3,5,3'-triglucoside + UDP
Location: cytosol
Delphindin-3,5-diglucoside is converted into delphinidin 3,5,3'-triglucoside by enzymatic activity of an unknown gene product.
Where:
  delphinidin 3,5,3'-triglucoside = delphinidin 3,3',5-tri-O-glucoside
Leads to: step 3

3. delphinidin 3,5,3'-triglucoside+caffeoyl-CoA->delphinidin 3-O-glucosyl-5-O-caffeoylglucoside-3'-O-glucoside+coenzyme A
Inputs: delphinidin 3,5,3'-triglucoside + caffeoyl-CoA
Outputs: delphinidin 3-O-glucosyl-5-O-caffeoylglucoside-3'-O-glucoside + CoA-SH
Location: cytosol
Enzyme or catalyst: transferase family protein (LOC_OS04G54570.1), acyltransferase activity, transferring groups other than amino-acyl groups (EC 2.3.1)
Delphinidin 3,5,3'-triglucoside is converted into delphinidin 3-O-glucosyl-5-O-caffeoylglucoside-3'-O-glucoside by enzymatic activity transferase family protein.
Where:
  CoA-SH = coenzyme A(4-)
Leads to: step 6

4. delphinidin-3,5-diglucoside+caffeoyl-CoA->delphinidin 3-O-glucosyl-5-O-caffeoylglucoside+coenzyme A
Inputs: delphinidin-3,5-diglucoside + caffeoyl-CoA
Outputs: delphinidin 3-O-glucosyl-5-O-caffeoylglucoside + CoA-SH
Location: cytosol
Enzyme or catalyst: transferase family protein (LOC_OS04G54570.1), anthocyanin 5-(6'''-hydroxycinnamoyltransferase) activity (EC 2.3.1.153)
Delphinidin-3,5-diglucoside is converted into delphinidin 3-O-glucosyl-5-O-caffeoylglucoside by enzymatic activity of Anthocyanin 5-aromatic acyltransferase.
Leads to: step 5

5. delphinidin 3-O-glucosyl-5-O-caffeoylglucoside+UDP-D-glucose->delphinidin 3-O-glucosyl-5-O-caffeoylglucoside-3'-O-glucoside+UDP
Inputs: delphinidin 3-O-glucosyl-5-O-caffeoylglucoside + UDP-Glc
Outputs: delphinidin 3-O-glucosyl-5-O-caffeoylglucoside-3'-O-glucoside + UDP
Location: cytosol
Delphinidin 3-O-glucosyl-5-O-caffeoylglucoside is converted into delphinidin-3-O-glucosyl-5-O-caffeoylglucoside-3'-O-glucoside by enzymatic activity of an unknwon gene product.
Leads to: step 6

6. delphinidin 3-O-glucosyl-5-O-caffeoylglucoside-3'-O-glucoside+caffeoyl-CoA->gentiodelphin+coenzyme A
Inputs: delphinidin 3-O-glucosyl-5-O-caffeoylglucoside-3'-O-glucoside + caffeoyl-CoA
Outputs: gentiodelphin + CoA-SH
Location: cytosol
Delphinidin 3-O-glucosyl-5-O-caffeoylglucoside-3'-O-glucoside is converted into gentiodelphin by enzymatic activity of an unknown gene product.

Members (5): LOC4323880, LOC_OS04G54570, LOC_Os02g10880, Os06g0593200, Os06g0593800